Reaction: Cholesterol ester (from FULLR2) + 1-Eicosenoylglycerophosphocholine (Delta 11) ,Sn1-Lpc (20:1) = cholesterol + phosphatidylcholine(1+)
Not balanced or not checked.
Compounds:
- Cholesterol ester (from FULLR2) (MNXM10930; biggM:xolest2_hs), C28H45O2*, charge 0, SMILES [*]C(=O)O[C@H]1CC[C@@]2(C)C(=CC[C@H]3[C@@H]4CC[C@H]([C@H](C)CCCC(C)C)[C@@]4(C)CC[C@@H]32)C1
- 1-Eicosenoylglycerophosphocholine (Delta 11) ,Sn1-Lpc (20:1) (MNXM744813; biggM:pcholn201_hs), C28H57NO7P, charge 1, SMILES CCCCCCCC/C=C/CCCCCCCCCC(=O)OC[C@@H](O)COP(=O)(O)OCC[N+](C)(C)C
- cholesterol (MNXM726122; chebi:16113), C27H46O, charge 0, SMILES CC(C)CCC[C@@H](C)[C@H]1CC[C@H]2[C@@H]3CC=C4C[C@@H](O)CC[C@]4(C)[C@H]3CC[C@]12C
- phosphatidylcholine(1+) (MNXM726687; chebi:49183), C10H19NO8P*2, charge 1, SMILES [*]C(=O)OCC(COP(=O)(O)OCC[N+](C)(C)C)OC([*])=O

The same reaction in each source database:
- BiGG: Cholesterol ester (from FULLR2) + 1-Eicosenoylglycerophosphocholine (Delta 11) ,Sn1-Lpc (20:1) = Chsterol c + Phosphatidylcholine (homo sapiens)

Names: Lecithin-Cholesterol Acyltransferase, Formation of 1-Eicosenoylglycerophosphocholine (Delta 11)

Source identifiers: BiGG LCAT33e
MetaNetX MNXR159121
